Enzymes and intermediates of the shikimate pathway
Intracellular Hydrogen Peroxide and Superoxide Poison 3-Deoxy-d-Arabinoheptulosonate 7-Phosphate Synthase, the First Committed Enzyme in the Aromatic Biosynthetic Pathway of Escherichia coli. Jason M. Sobota, et al. J Bacteriol. 2014 Jun;196(11):1980-1991. PMC4010980, FIG 2

Enzymes and intermediates of the shikimate pathway. The solid black arrows represent reactions, dashed arrows represent multiple reactions, chemical intermediates are named, and enzymes are denoted in brackets next to the reactions that they catalyze. Abbreviations: PEP, phosphoenolpyruvate; E4P, erythrose 4-phosphate; DAHP, 3-deoxy-d-arabino-heptulosonate 7-phosphate; DHQ, dehydroquinate; DHS, dehydroshikimate; Shikimate 3-P, Shikimate 3-phosphate; 5-EPS-3-P, 5-enolpyruvoylshikimate-3-phosphate; Trp, tryptophan; Tyr, tyrosine; Phe, phenylalanine.

Candidate Homo sapiens genes, from OCR of the figure and alias matching: TYR, TYRP1, PAEP
